Candidate Homo sapiens genes, from OCR of the figure and alias matching: IRS1, TSC2, TSC1, MTOR, PTEN

Caption: Metabolic signaling pathway of candidate pathway.
Paper: Genetic variation in a metabolic signaling pathway and colon and rectal cancer risk: mTOR, PTEN, STK11, RPKAA1, PRKAG2, TSC1, TSC2, PI3K and Akt1. Martha L. Slattery, et al. Carcinogenesis. 2010 Sep;31(9):1604-1611. PMC2930805, F1
Pathway figure: Metabolic signaling pathway of candidate pathway
